Gfpt2 (MGI:MGI:1338883)
GO-CAM causal activity model. Organism: Mus musculus.

Annotated activities:
- Gfpt2 has L-glutamine:D-fructose-6-phosphate transaminase (isomerizing) activity [author statement supported by traceable reference: PMID 9060444]
- Gfpt2 acts causally upstream of or within L-glutamine metabolic process [author statement supported by traceable reference: PMID 9060444]
- Gfpt2 acts causally upstream of or within cellular response to leukemia inhibitory factor [expression pattern: PMID 20439489]